Relations of Homo sapiens LINC02595 in Comparative Toxicogenomics Database, through Pathway Commons

LINC02595 is affected by gold molecular entity [PMID 34973136].